Pathway figure: Predictive biomarkers for bevacizumab efficacy in breast cancer
Paper: An update on biomarkers of potential benefit with bevacizumab for breast cancer treatment: Do we make progress?. Xu Liang, et al. Chin J Cancer Res. 2019 Aug;31(4):586-600. PMC6736652, F1
Candidate Homo sapiens genes, from OCR of the figure and alias matching: VEGFA, AGTR1, MMP9, MMP2, MVD
Candidate Mus musculus genes, from OCR of the figure and alias matching: Vegfa, Mmp9, Mmp2, Mvd

Caption: Overview of predictive biomarkers for bevacizumab efficacy in breast cancer. (A) Polymorphisms of several genes correlate with aberrant expression of critical proteins in angiogenic pathway; (B) Application of novel imaging methods allows in vivo tracing of bevacizumab perfusion in tumor tissues, and visualizing how they function on tumor; (C) Circulating angiogenic factors and endothelial cells promote neo-angiogenesis directly, and may serve as a noninvasive approach to assess angiogenic activities of tumors; (D) Combinations of multiple gene variables, tumor microvascular density or tumor characteristics profile the hallmark of breast cancer. SNP, single-nucleotide polymorphism; VEGF, vascular endothelial growth factor; IL-8, interleukin 8; AGTR1, angiotensin II receptor 1; RGD-USPIO, arginine-glycine-aspartic acid-labeled ultrasmall superparamagnetic iron oxide nanoparticles; VEGFR, vascular endothelial growth factor receptor; MMP, matrix metalloproteinases; CEC, circulating endothelial cell; CEP, circulating endothelial progenitor cell; Dll4, delta-like ligand 4; MVD, microvascular density.
